# Oxytetracycline
KEGG drug group DG00397

Class
  Antibacterial
  DG01197  Tetracycline antibiotic

Members
  C06624  Oxytetracycline
  D00205  Oxytetracycline (JAN/USP/INN)
  D01596  Oxytetracycline hydrochloride (JP18/USP)  <JP>
  D05322  Oxytetracycline calcium (USP)

Comment
  ATC code: A01AB25 D06AA03 G01AA07 J01AA06 S01AA04
